# AXIN1
Organism: Homo sapiens
Modification: phosphorylation
Protein name: Axin-1

Substrates and sites (the sources may list a subunit or partner of the modifying enzyme):
- CTNNB1: Ser33 [REACH, SIGNOR, Sparser; PMID 19631635, 27768599, 11955436, 16293724, 19303846]; Ser37 [REACH, SIGNOR, Sparser; PMID 26910375, 27768599, 11955436, 16293724, 19303846]; Thr41 [BEL-Large-Corpus, HPRD, KEA, PhosphoSite, REACH, RLIMS-P, SIGNOR, Sparser, phosphoELM; PMID 11818547, 12000790, 12051714, 12114015, 11955436, 12957350, 16039586, 16293724, 16520547, 18070361, 19223551, 19303846, 19631635, 19711366, 20137080, 20140245, 20215423, 20302655, 20688898, 21329734, 21562161, 22074601, 22415718, 22662165, 23056571, 23076981, 23151663, 23552738, 23770025, 23778311, 24403311, 24913829, 24931005, 25136145, 25482131, 25546293, 25644994, 26189775, 26453498, 26892600, 26905812, 26910375, 27068260, 27098453, 27281614, 27462866, 27768599, 28430641, 28529629, 30143633, 30279527, 30605343, 32474680, 32575075, 32695004, 32814878, 33052244, 33918146]
- LRP6: Ser1490 [HPRD, KEA, PhosphoSite, REACH, SIGNOR, Sparser; PMID 16365045, 16341017, 16890161, 22357953, 33388549]
- PSEN1: Ser353 [SIGNOR; PMID 17360711]; Ser357 [SIGNOR; PMID 17360711]
- ROR2: Ser864 [SIGNOR; PMID 21078818]